cupric chloride
Mizuhopecten yessoensis, Comparative Toxicogenomics Database, MeSH C029892

Cupric chloride results in decreased expression of mRNA:
- ABHD12, ABTB1, ACOD1, ACP2, ACSS2, ANO10, ANO7, APLB, APLD, APPBP2, AQP, ARHGAP18, ARRDC4, ATAD5, BCAT2, BICC1.L, BIRC3, BMA-LRP-1, BUD13, C33G8.2, CA14, CAD1, CAM, CAMK4L, CASP3, CASP8, CATL, CBG05834, CBR-UNC-52, CC2D2A, CCDC171, CCDC30, CD151L, CD38, CDKL5, CEL, CEP152, CEP295, CERS5, CHRNA7, CHS1, CLK2, COL6A4, CPNE8, CROT, CRY1, CTNS, CTSC, CYP3A24, DCAF6, DCR-1, DHX58, DNAH1, DNAH7, DPP4, DSPP, DTX3L, DYNLL2, E2F7, ECI1, EDA, EML6, FAM13A, FANCD2, FASLG, FMO-2, FUCA2, FZD10, GAD1, GALNS, GGH, GLCE, GVINP1, HMMR, HPS5, HSPG2, IDO1, IGSF22, IQCA1, ITIH4, ITPK1, KATNAL2, KIF15, KIF21A, KIF3A, KLHL24, LOAG_01258, LRATA, LRP4, LRP6, LTA4H, MAN2A1, MAVS, MCF2L, MCM3, MFSD2A, MGAT4B, MIB2, MORC3, MPHOSPH9, MSRB2, MYO3AL, NACHR, NCAM3, NCF2, NEK4, NHE3, NINL, NOS1, ODAD4, OSR1, OVO, PARP12, PARP6, PCDH11X, PCLAF, PCNT, PHUM_PHUM134620, PHUM_PHUM240010, PHUM_PHUM278100, PHUM_PHUM332960, PHUM_PHUM361010, PHUM_PHUM437690, PHUM_PHUM452760, PHUM_PHUM500550, PHUM_PHUM551470, PHUM_PHUM596050, PLCD4B, PLSCR1, POLE2, PRDM1A, PRTGA, PTPRM, PTPRT, PTX, PXDN, RAB11FIP2, RASEF, RHR-2, RNF168, RNF213, RNPEP, SAMHD1, SEMA5A, SERC1, SGPP1, SLC26A11, SLC39A12, SLC39A14, SLC43A3A (PMID 24650576)
- SLC67A2, SLC6A6, SPMIP8, SRPX, STET, SULT1B1, SUZ12, TARDBP, TCN2, TEKT3, TERT, TET2, THTPA, TK2, TLR22, TLR3, TMPRSS15, TMTC1, TMTC4, TNFRSF1B, TP53BP1, TPP2, TRIM33, TRPM3, TRPV5, TRPV6, TSP_06623, TUBGCP6, URGCP, USH2A, WDCP, WFS1, WSCD1, XDH, XIAP, XPR1, ZNF596 (PMID 24650576)

Cupric chloride results in increased expression of mRNA:
- ABCF2, ADAMTS18, ADKA, AFG3L2, ALAD, ATAD3A.L, BIRC3, BLMH, BM13879, CA14, CBFB, CEP170B, CHAC1, COL2A1A, CRYBB2, CYP17A1, DCPH1, DDC, DDX18, DEL-4, DENR, DNAJ-1, DRG2, DUOX, DUSP4, EDAR, EIF2A, EPI-1, ETS4, ETV6, FARSB, FASN, FGF13, FRZB, GIMAP7, GLO1, GLUD1, GRPEL1, GTF3C6, GVINP1, HS3ST3A1, HSP70, HTATIP2, IGFBP5, KLF12, KLHL24, LARS1, MAN2B1, MARS1, MGST1, MIG-17, MIX23, MRPL2, MYD88, NAF1, NBAS, NCEH1, NFATC2IP, NFYB, NGFR, NLE1, NOL10, NPHS1, PABPN1, PAM, PCK2, PFDN2, PGD, PHKG1, PHUM_PHUM163920, PHUM_PHUM206750, PHUM_PHUM226110, PHUM_PHUM239100, PHUM_PHUM378440, PHUM_PHUM613050, PIGB, PIN1, PLPP1, POLR3A, POR, PSMA1, PSMA6, RCL1, RHOQ, RND3, RUNT, SLC7A5.S, SLCO4A1, SP38, SRM, STX18, TRAPPC1, UBA5, UBE2M, UFM1, VGLUT, WNT8, YARS1, Y-X1C, ZC3H15, ZPR1 (PMID 24650576)
